# TBPL1 (TATA-box binding protein like 1)

Organism: Homo sapiens
Source: CollecTRI
Content: signed transcription factor to target gene interactions collected from curated and text-mined resources

Activated targets (1):
- NF1 (neurofibromin 1): ExTRI, NTNU curated, TRRUST; PMID 15767669

Repressed targets (1):
- FOS (Fos proto-oncogene, AP-1 transcription factor subunit): ExTRI, NTNU curated; PMID 15767669

Targets with no sign in the literature, counted as activated by default (39):
- H1-2 (H1.2 linker histone, cluster member): ExTRI; PMID 17978101
- TAF7L (TATA-box binding protein associated factor 7 like): ExTRI; PMID 24082143
- EDN1 (endothelin 1): ExTRI; PMID 16291872
- LCT (lactase): ExTRI; PMID 3277329
- TYR (tyrosinase): ExTRI; PMID 12663655, 7510966, 8995290
- OXTR (oxytocin receptor): ExTRI; PMID 11694763
- SULT2A1 (sulfotransferase family 2A member 1): ExTRI; PMID 7710689
- GTF2B (general transcription factor IIB): ExTRI; PMID 10523649
- CDKN1A (cyclin dependent kinase inhibitor 1A): ExTRI; PMID 22511763, 24835508, 8547219
- C6 (complement C6): ExTRI; PMID 17174323
- PMEL (premelanosome protein): ExTRI; PMID 7510966
- POT1 (protection of telomeres 1): ExTRI; PMID 21423278, 23342266
- SPI1 (Spi-1 proto-oncogene): ExTRI; PMID 22291968
- TNF (tumor necrosis factor): ExTRI; PMID 23342266
- ACHE (acetylcholinesterase (Yt blood group)): ExTRI; PMID 12682363
- GTF2A1 (general transcription factor IIA subunit 1): ExTRI; PMID 10523649, 12682363, 15767669, 24835508
- CXCL11 (C-X-C motif chemokine ligand 11): ExTRI; PMID 21859854
- PCNA (proliferating cell nuclear antigen): ExTRI; PMID 17085973
- TRPV4 (transient receptor potential cation channel subfamily V member 4): ExTRI; PMID 19701771
- MC1R (melanocortin 1 receptor): ExTRI; PMID 12204775
- TERF1 (telomeric repeat binding factor 1): ExTRI; PMID 15380063, 23342266
- GSTP1 (glutathione S-transferase pi 1): ExTRI; PMID 1756720
- DNTT (DNA nucleotidylexotransferase): ExTRI; PMID 12682363
- CD44 (CD44 molecule (IN blood group)): ExTRI; PMID 1268252
- TYRP1 (tyrosinase related protein 1): ExTRI; PMID 1142425, 1268252, 1756720, 3026921, 6337120, 793630, 796672, 8995290
- ZAP70 (zeta chain of T cell receptor associated protein kinase 70): ExTRI; PMID 22291968
- SLC3A1 (solute carrier family 3 member 1): ExTRI; PMID 15579661
- TP63 (tumor protein p63): ExTRI; PMID 19858204
- SPINT2 (serine peptidase inhibitor, Kunitz type 2): ExTRI; PMID 1756720
- PDP1 (pyruvate dehydrogenase phosphatase catalytic subunit 1): ExTRI; PMID 9710594
- SPMAP2 (sperm microtubule associated protein 2): ExTRI; PMID 9710594
- PAM (peptidylglycine alpha-amidating monooxygenase): ExTRI; PMID 11804965
- TBPL1 (TATA-box binding protein like 1): ExTRI; PMID 1756720, 6309738
- TINF2 (TERF1 interacting nuclear factor 2): ExTRI; PMID 23342266
- TAF7 (TATA-box binding protein associated factor 7): ExTRI; PMID 24082143
- POLI (DNA polymerase iota): ExTRI; PMID 15269281
- MT-ATP6 (mitochondrially encoded ATP synthase 6): ExTRI; PMID 16674839
- TP53 (tumor protein p53): ExTRI; PMID 22511763
- WEE1 (WEE1 G2 checkpoint kinase): ExTRI; PMID 17109819
